Organism: Yersinia frederiksenii

Sub-pathway: CO(2) and NH(3) from urea (urease route)
Step 1 of 1: Urease subunit gamma, gene ureA, UniProt Q6UR70, EC 3.5.1.5
  urea + 2 H2O + H(+) = hydrogencarbonate + 2 NH4(+) [RHEA:20557]
  Location: Cytoplasm
  Evidence for the pathway: by sequence model

Pathway: urea degradation (nitrogen metabolism) in Yersinia frederiksenii.
